Sulfite reductase [NADPH] subunit beta (ECM17, YJR137C, UniProt P47169); also called Extracellular mutant protein 17

Organism: Saccharomyces cerevisiae S288C
EC: 1.8.1.2
Location: Cytoplasm
General function: Involved in iron ion binding
Specific function: Catalyzes the reduction of sulfite to sulfide, one of several activities required for the biosynthesis of L-cysteine from sulfate

Reactions:
Sulfite + NADPH + hydron => water + NADP + Hydrogen sulfide
NADP + water + Hydrogen sulfide <=> hydron + Sulfite + NADPH

Pathways:
Sulfur metabolism (PW002483); Sulfur metabolism (ec00920)

Metabolites:
Sulfite; Sulfide; NADPH; NADP; Hydrogen sulfide; hydron; water

Gene Ontology:
Function: FMN binding; ion binding; cation binding; metal ion binding; transition metal ion binding; iron ion binding; metal cluster binding; iron-sulfur cluster binding; oxidoreductase activity; heme binding; catalytic activity; binding; nucleotide binding
Process: oxidation reduction; metabolic process

References:
PMID 8641269, PMID 6751400, PMID 8962070, PMID 9335584, PMID 14562095, PMID 14562106, PMID 18407956